# transmembrane protein 160
KEGG ortholog K28858
Symbol: TMEM160

[Functional classification]
- KEGG Orthology (KO) > Brite Hierarchies > Protein families: signaling and cellular processes > Transporters
- Transporters > Other transporters > Accessory factors involved in transport

[Genes in model organisms]
- Homo sapiens (human): TMEM160
- Mus musculus (house mouse): Tmem160
- Rattus norvegicus (rat): Tmem160
- Danio rerio (zebrafish): tmem160

[Cross-references]
- TC: 8.A.184.1

[References]
- Yamashita K et al. Knockdown of TMEM160 leads to an increase in reactive oxygen species generation and the induction of the mitochondrial unfolded protein response. FEBS Open Bio 12:2179-2190 (2022) doi:10.1002/2211-5463.13496
- Segelcke D et al. Tmem160 contributes to the establishment of discrete nerve injury-induced pain behaviors in male mice. Cell Rep 37:110152 (2021) doi:10.1016/j.celrep.2021.110152
